PLK1 (Homo sapiens): relations recorded in INOH
These relations were computed from reaction records, so a cited paper may support only one of the underlying steps. Where INOH names a whole class, such as kinases, every member is listed, tested or not.

PLK1 changes the state of AKT1 [PMID 13678960, 15996891, 16303314]; AKT2 [PMID 13678960, 15996891, 16303314]; AKT3 [PMID 13678960, 15996891, 16303314].
PLK1 controls phosphorylation of AKT1 [PMID 15996891, 16303314]; AKT2 [PMID 15996891, 16303314]; AKT3 [PMID 15996891, 16303314].